# ABI3VP1_TRANSCRIPTION_FACTOR_FAMILY

Organism: Arabidopsis thaliana
Source: PlantGSEA

ABI3VP1 Transcription Factor Family

Genes (11):
LEC2, NGA3, HSI2, ABI3, ARF16, TEM1, HSL1, REM22, VRN1, FUS3, VAL3

Collection: other
